24-methylenesterol C-methyltransferase
Rhea reaction RHEA:21044

Enzyme classification: EC 2.1.1.143, 24-methylenesterol C-methyltransferase
Equation: 24-methylidenelophenol + S-adenosyl-L-methionine = (Z)-24-ethylidenelophenol + S-adenosyl-L-homocysteine + H(+)
Left side:
- 24-methylidenelophenol: CHEBI:29107; formula C29H48O, charge 0; SMILES C=C(CC[C@@H](C)[C@H]1CC[C@H]2C3=CC[C@H]4[C@H](C)[C@@H](O)CC[C@]4(C)[C@H]3CC[C@]12C)C(C)C
- S-adenosyl-L-methionine [S-adenosyl-L-methionine zwitterion]: CHEBI:59789; formula C15H23N6O5S, charge 1; SMILES C[S+](CC[C@H]([NH3+])C(=O)[O-])C[C@H]1O[C@@H](n2cnc3c(N)ncnc32)[C@H](O)[C@@H]1O
Right side:
- (Z)-24-ethylidenelophenol: CHEBI:33203; formula C30H50O, charge 0; SMILES C/C=C(/CC[C@@H](C)[C@H]1CC[C@H]2C3=CC[C@H]4[C@H](C)[C@@H](O)CC[C@]4(C)[C@H]3CC[C@]12C)C(C)C
- S-adenosyl-L-homocysteine [S-adenosyl-L-homocysteine zwitterion]: CHEBI:57856; formula C14H20N6O5S, charge 0; SMILES Nc1ncnc2c1ncn2[C@@H]1O[C@H](CSCC[C@H]([NH3+])C(=O)[O-])[C@@H](O)[C@H]1O
- H(+) [hydron]: CHEBI:15378; formula H, charge 1; SMILES [H+]
Reaction SMILES (left to right): [H][C@@]12CC[C@]([H])([C@H](C)CCC(=C)C(C)C)[C@@]1(C)CC[C@@]1([H])/C2=C\C[C@@]2([H])[C@H](C)[C@@H](O)CC[C@]12C.C[S+](CC[C@H]([NH3+])C(=O)[O-])C[C@H]1O[C@@H](N2C=NC3=C2N=CN=C3N)[C@H](O)[C@@H]1O>>[H][C@@]12CC[C@]([H])([C@H](C)CC/C(=C/C)C(C)C)[C@@]1(C)CC[C@@]1([H])/C2=C\C[C@@]2([H])[C@H](C)[C@@H](O)CC[C@]12C.NC1=NC=NC2=C1N=CN2[C@@H]1O[C@H](CSCC[C@H]([NH3+])C(=O)[O-])[C@@H](O)[C@H]1O.[H+]
Status: approved, chemically balanced.
Gene Ontology function: GO:0030797 24-methylenesterol C-methyltransferase activity
Cross-references: MetaCyc 2.1.1.143-RXN; KEGG R05776

Enzymes curated in Swiss-Prot (3 proteins, 2 organisms):
- Arabidopsis thaliana (Mouse-ear cress): SMT2, 24-methylenesterol C-methyltransferase 2 (Q39227); SMT3, 24-methylenesterol C-methyltransferase 3 (Q94JS4)
- Oryza sativa subsp. japonica (Rice): Smt2-1, 24-methylenesterol C-methyltransferase 2 (O82427)

Literature: PMID:15377227, PMID:11525513, PMID:9746350
